Pathway: phospholipid metabolism
Organism: Neisseria gonorrhoeae (strain NCCP11945)

Class: Lipid metabolism

Member: Glycerol-3-phosphate acyltransferase, gene plsY (NGK_0948), UniProt B4RLD8, EC 2.3.1.275
  an acyl phosphate + sn-glycerol 3-phosphate = a 1-acyl-sn-glycero-3-phosphate + phosphate [RHEA:34075]
  Location: Cell inner membrane; Multi-pass membrane protein
  Function: Catalyzes the transfer of an acyl group from acyl-phosphate (acyl-PO(4)) to glycerol-3-phosphate (G3P) to form lysophosphatidic acid (LPA). This enzyme utilizes acyl-phosphate as fatty acyl donor, but not acyl-CoA or acyl-ACP.
  Evidence for the pathway: by sequence model
